D-Tagatose 1,6-biphosphate (cpd02371) in ModelSEED biochemistry

formula C6H10O12P2, charge -4, mass 338.0; SMILES O=P([O-])([O-])OC[C@H]1OC(O)(COP(=O)([O-])[O-])[C@@H](O)[C@H]1O; InChIKey RNBGYGVWRKECFJ-OEXCPVAWSA-J

Synonyms: 1,6-di-O-phosphonato-D-tagatofuranose; D-Tagatose 1,6-bisphosphate; D-tagatofuranose 1,6-bis(phosphate); D-tagatofuranose 1,6-bisphosphate; D-tagatofuranose 1,6-diphosphate; tagatose-1,6-bisphosphate; tagatose-1,6-diphosphate

KEGG C03785; MetaCyc TAGATOSE-1-6-DIPHOSPHATE; ChEBI 58694; BiGG tagdp__D

Formed in:
- ATP + D-Tagatose 6-phosphate <=> ADP + H+ + D-Tagatose 1,6-biphosphate (rxn02314, EC 2.7.1.11, 2.7.1.144)
- CTP + D-Tagatose 6-phosphate <=> H+ + CDP + D-Tagatose 1,6-biphosphate (rxn02315, EC 2.7.1.11)
- UTP + D-Tagatose 6-phosphate <=> UDP + H+ + D-Tagatose 1,6-biphosphate (rxn02316, EC 2.7.1.11)
- ITP + D-Tagatose 6-phosphate <=> H+ + IDP + D-Tagatose 1,6-biphosphate (rxn02317, EC 2.7.1.11)
- ATP + alpha-D-tagatopyranose 1-phosphate <=> ADP + H+ + D-Tagatose 1,6-biphosphate (rxn56732)
Consumed in:
- D-Tagatose 1,6-biphosphate <=> Glycerone-phosphate + Glyceraldehyde3-phosphate (rxn00787, EC 4.1.2.40)